MNXR129994: 20alpha-hydroxysteroid dehydrogenase

Reaction: 17alpha,20alpha,21-Trihydroxy-5beta-pregnane-3-one + NADP(+) = 17alpha,21-Dihydroxy-5beta-pregnane-3,20-dione + NADPH
Not balanced or not checked.
Compounds:
- 17alpha,20alpha,21-Trihydroxy-5beta-pregnane-3-one (MNXM165545; sabiorkM:25729)
- NADP(+) (MNXM5; chebi:58349), C21H25N7O17P3, charge -3, SMILES NC(=O)C1=CC=C[N+]([C@@H]2O[C@H](COP(=O)([O-])OP(=O)([O-])OC[C@H]3O[C@@H](N4C=NC5=C4N=CN=C5N)[C@H](OP(=O)([O-])[O-])[C@@H]3O)[C@@H](O)[C@H]2O)=C1
- 17alpha,21-Dihydroxy-5beta-pregnane-3,20-dione (MNXM165546; sabiorkM:25556)
- NADPH (MNXM738702; chebi:57783), C21H26N7O17P3, charge -4, SMILES NC(=O)C1=CN([C@@H]2O[C@H](COP(=O)([O-])OP(=O)([O-])OC[C@H]3O[C@@H](N4C=NC5=C4N=CN=C5N)[C@H](OP(=O)([O-])[O-])[C@@H]3O)[C@@H](O)[C@H]2O)C=CC1
EC numbers: 1.1.1.149 (20alpha-hydroxysteroid dehydrogenase)

The same reaction in each source database:
- SABIO-RK 10737: H+ + NADPH + 17alpha,21-Dihydroxy-5beta-pregnane-3,20-dione = NADP+ + 17alpha,20alpha,21-Trihydroxy-5beta-pregnane-3-one
